One subsystem of papla-GEM, a genome-scale metabolic model of Papiliotrema laurentii: 5 reactions and 3 genes.

1. long-chain alcohol dehydrogenase (C10)
   decanol + H2O + 2 NAD <=> decanal + 2 H+ + 2 NADH  (cytoplasm)
   Genes: PAPLA_02635 or PAPLA_04110 or PAPLA_04347

2. long-chain aldehyde dehydrogenase (C10), EC 1.2.1.48
   decanal + H2O + NAD => decanoate + 2 H+ + NADH  (cytoplasm)
   Genes: PAPLA_02635 or PAPLA_04110 or PAPLA_04347

3. long-chain alcohol dehydrogenase (C12)
   dodecanol + H2O + 2 NAD <=> dodecanal + 2 H+ + 2 NADH  (cytoplasm)
   Genes: PAPLA_02635 or PAPLA_04110 or PAPLA_04347

4. long-chain aldehyde dehydrogenase (C12), EC 1.2.1.48
   dodecanal + H2O + NAD => decanoate + 2 H+ + NADH  (cytoplasm)
   Genes: PAPLA_02635 or PAPLA_04110 or PAPLA_04347

5. long-chain alcohol dehydrogenase (C16)
   hexadecanol + H2O + 2 NAD <=> hexadecanal + 2 H+ + 2 NADH  (cytoplasm)
   Genes: PAPLA_02635 or PAPLA_04110 or PAPLA_04347

Genes: PAPLA_02635, PAPLA_04110, PAPLA_04347

Subsystem: Alkane metabolism